iZ_1308: Histidine metabolism
Organism: Escherichia coli O157:H7 str. EDL933
1 reaction.

reaction | equation | compartment | EC | gene rule | PMID
Urocanase | H2O + Urocanate => 4-Imidazolone-5-propanoate | cytosol | 4.2.1.49 | - | - Closed in the default model.